Possible Homo sapiens genes, matched automatically to the figure's text: PTGS1, SPTLC1, AGXT, SPTLC2, SPTLC3, DHPS, PIEZO1, LIPI, TFPI, MED23, ABCC9, GLI3, PCBD1, MIP, TNPO1, MIPEP, MAFIP

Caption: Biosynthesis of sphingolipids in Saccharomyces cerevisiae. Key enzymes discussed in the text are highlighted and genes encoding all relevant parts of the pathway are included. The directions of arrows indicate the end products of enzymatic reactions.
Paper: A Novel Sit4 Phosphatase Complex Is Involved in the Response to Ceramide Stress in Yeast. Alexandra Woodacre, et al. Oxid Med Cell Longev. 2013;2013:129645. PMC3777123, F1
Pathway figure: Biosynthesis of sphingolipids in Saccharomyces cerevisiae
